NUTM1 (Homo sapiens): relations recorded in Comparative Toxicogenomics Database
This database curates links between chemicals and genes. Its gene-to-gene pairs are inferred by rule, often only because both genes are linked to the same chemical, so the cited papers may not show a direct effect.

NUTM1 is affected by S-(1,2-dichlorovinyl)-L-cysteine [PMID 35811015]; aflatoxin B1 [PMID 30157460]; lipopolysaccharide [PMID 35811015]; silicon dioxide [PMID 23806026]; tebuconazole [PMID 30458266].
NUTM1 is in a complex with SOX2.